Overall algorithm for filling pathway holes
A Bayesian method for identifying missing enzymes in predicted metabolic pathway databases. Michelle L Green, et al. BMC Bioinformatics. 2004;5:76-76. PMC446185, F2

Possible Homo sapiens genes, matched automatically to the figure's text: PIR, CD48, TMEM121
